One lipid class (a kind of Globoside GalGb3Cer), from SwissLipids.
SMILES: [C@@H]1([C@@H]([C@H]([C@@H]([C@H](O1)CO)O[C@H]2[C@@H]([C@H]([C@H]([C@H](O2)CO)O[C@@H]3[C@@H]([C@H]([C@H]([C@H](O3)CO)O)O[C@@H]4[C@@H]([C@H]([C@H]([C@H](O4)CO)O)O)O)O)O)O)O)O)OC[C@@H]([C@@H](/C=C/CCCCCCCCCCCCC)O)NC(=O)*

Name of this entry: Globoside GalGb3Cer (d18:1(4E)).